Reaction: H(+) + glycine betaine + Co(I) corrinoid protein = N,N-dimethylglycine + Methyl-Co(III) corrinoid protein
Mass and charge balanced.

The same reaction in each source database:
- KEGG: Betaine + Co(I) corrinoid protein <=> N,N-Dimethylglycine + Methyl-Co(III) corrinoid protein

Names: glycine betaine:[Co(I) glycine betaine-specific corrinoid protein] Co-methyltransferase; glycine betaine--corrinoid protein Co-methyltransferase
EC numbers: 2.1.1.376 (glycine betaine--corrinoid protein Co-methyltransferase)
Source identifiers: KEGG R12787
MetaNetX MNXR198990
